Multidrug resistance, efflux pump MexPQ-OpmE
KEGG module M00769
Class: Signature modules > Gene set > Drug resistance

[Required orthologs, block by block]
1. LuxR family transcriptional regulator, quorum-sensing system regulator LasR (lasR, K18304)
2. MerR family transcriptional regulator, copper efflux regulator (cueR, K19591) Genes: E. coli cueR.
3. complex of membrane fusion protein, gold/copper resistance efflux system (gesA, mexP, K19595) + gold/copper resistance efflux pump (gesB, mexQ, K19594) + outer membrane protein, multidrug efflux system (opmE, K19593)

[Logical definition]
K18304 K19591 K19595+K19594+K19593

[Organisms with the complete set]
21 genomes: Bacteria 21
Including Pseudomonas aeruginosa PAO1, Pseudomonas aeruginosa PAO1-VE13, Pseudomonas aeruginosa PAO1-VE2, Pseudomonas aeruginosa UCBPP-PA14, Pseudomonas aeruginosa LESB58, Pseudomonas aeruginosa M18

[References]
Thaden JT et al. Quorum-sensing regulation of a copper toxicity system in Pseudomonas aeruginosa. J Bacteriol 192:2557-68 (2010) doi:10.1128/JB.01528-09
Mima T et al. Gene cloning and properties of the RND-type multidrug efflux pumps MexPQ-OpmE and MexMN-OprM from Pseudomonas aeruginosa. Microbiol Immunol 49:999-1002 (2005) doi:10.1111/j.1348-0421.2005.tb03696.x
